Organism: Bos taurus
Source: CORUM 5.0

Subunits:
GNAT1
PDE6B
PDE6G

Complex: GNAT1-PDE6B-PDE6G complex